Pathway figure: Emerging Roles of miRNA, lncRNA, circRNA, and Their Cross-Talk in Pituitary Adenoma
Paper: Emerging Roles of miRNA, lncRNA, circRNA, and Their Cross-Talk in Pituitary Adenoma. Wentao Wu, et al. Cells. 2022 Sep;11(18):2920. PMC9496700, F1
Candidate Homo sapiens genes, from OCR of the figure and alias matching: TUG1, RRBP1, IFITM1, TESC, CCNB1, EPHA7, MIR205HG, H19, MTOR, IRAK4, EIF4E
Candidate Mus musculus genes, from OCR of the figure and alias matching: Tug1, Rrbp1, Ifitm1, Tesc, Ccnb1, tm, Epha7, Mir205hg, H19, Mtor, Irak4, Eif4e

Caption: The potential mechanisms of non-coding RNAs in pituitary adenoma. (A) miRNA inhibits protein synthesis by binding to the 3’-UTR of mRNA. (B–D) miR-142-3p, miR-16, miR-146-5p, and exosome-derived miR-146-5p are involved in the pathogenesis of pituitary adenoma (PA). (E) LncRNA regulates gene activation or suppression by increasing or decreasing transcription via the transcription factor, respectively; antisense lncRNA upregulates the sense mRNA translation process. (F–H) MIR205GH, SNHG24, H19, and exosome-derived H19 are involved in the pathogenesis of PA. (I–J) CircVPS13C and hsa_circ_0001368 are involved in the pathogenesis of PA. (K) CircRNA and lncRNA increase the translation process and protein production via sponging miRNA. (L) LncRNA TUG1 modulates PA progression by regulating the TESC–NF-kB pathway via sponging miR-187-3p. (M) CircNFIX promotes PA progression by regulating CCNB1 via sponging miR-34a-5p.
